Mechanism of chrysin in hyperuricemic rats
Anti-Inflammatory and Anti-Hyperuricemic Effects of Chrysin on a High Fructose Corn Syrup-Induced Hyperuricemia Rat Model via the Amelioration of Urate Transporters and Inhibition of NLRP3 Inflammasome Signaling Pathway. Yi-Hsien Chang, et al. Antioxidants (Basel). 2021 Apr;10(4):564. PMC8067405, Figure 7

Potential mechanism of chrysin in hyperuricemic rats. The intervention of chrysin can effectively inhibit xanthine oxidase (XO) activity in the liver, thereby reducing the production of uric acid. Chrysin also reduces the reabsorption of uric acid by regulating uric acid-related transporters and promotes the excretion of uric acid in the urine, thus improving hyperuricemia. Finally, chrysin can reduce the IL-1β concentration by the reduction of oxidative stress and the inactivation of inflammasome.

Text mining of the figure suggests these Homo sapiens genes: SLC22A12, SLC22A6, ABCG2, IL1B
